Organism: Streptococcus equi subsp. equi (strain 4047)

Sub-pathway: AMP from ADP
Step 1 of 1: Adenylate kinase, gene adk (SEQ_0076), UniProt C0M6X3, EC 2.7.4.3
  AMP + ATP = 2 ADP [RHEA:12973]
  Location: Cytoplasm
  Evidence for the pathway: by sequence model

Sub-pathway: AMP from adenine
Step 1 of 1: Adenine phosphoribosyltransferase, gene apt (SEQ_1425), UniProt C0MAM5, EC 2.4.2.7
  AMP + diphosphate = 5-phospho-alpha-D-ribose 1-diphosphate + adenine [RHEA:16609]
  Location: Cytoplasm
  Evidence for the pathway: by sequence model

Pathway: AMP biosynthesis via salvage pathway (purine metabolism) in Streptococcus equi subsp. equi (strain 4047).
